Ligand: Nortriptyline
Organism: Homo sapiens

Receptors in cell-cell communication lists:
1. ACKR3 (Atypical chemokine receptor 3): listed by MetaLinksDB; metabolite binding; score 286
2. ADORA1 (Adenosine receptor A1): listed by MetaLinksDB; metabolite binding; score 286
3. ADORA2A (Adenosine receptor A2a): listed by MetaLinksDB; metabolite binding; score 286
4. ADORA2B (Adenosine receptor A2b): listed by MetaLinksDB; metabolite binding; score 286
5. ADRA1A (Alpha-1A adrenergic receptor): listed by MetaLinksDB; metabolite binding; score 978; metabolite inhibition
6. ADRA1B (Alpha-1B adrenergic receptor): listed by MetaLinksDB; metabolite binding; score 962; metabolite inhibition
7. ADRA1D (Alpha-1D adrenergic receptor): listed by MetaLinksDB; metabolite binding; score 962; metabolite inhibition
8. ADRA2A (Alpha-2A adrenergic receptor): listed by MetaLinksDB; metabolite binding; score 908; metabolite inhibition
9. ADRA2C (Alpha-2C adrenergic receptor): listed by MetaLinksDB; metabolite binding; score 691
10. ADRB1 (Beta-1 adrenergic receptor): listed by MetaLinksDB; metabolite binding; score 852; metabolite inhibition
11. ADRB2 (Beta-2 adrenergic receptor): listed by MetaLinksDB; metabolite binding; score 286
12. ADRB3 (Beta-3 adrenergic receptor): listed by MetaLinksDB; metabolite binding; score 286
13. AGTR1 (Type-1 angiotensin II receptor): listed by MetaLinksDB; metabolite binding; score 286
14. AGTR2 (Type-2 angiotensin II receptor): listed by MetaLinksDB; metabolite binding; score 286
15. APLNR (Apelin receptor): listed by MetaLinksDB; metabolite binding; score 286
16. AVPR1A (Vasopressin V1a receptor): listed by MetaLinksDB; metabolite binding; score 286
17. AVPR1B (Vasopressin V1b receptor): listed by MetaLinksDB; metabolite binding; score 286
18. AVPR2 (Vasopressin V2 receptor): listed by MetaLinksDB; metabolite binding; score 286
19. BDKRB1 (B1 bradykinin receptor): listed by MetaLinksDB; metabolite binding; score 286
20. BRS3 (Bombesin receptor subtype-3): listed by MetaLinksDB; metabolite binding; score 286
21. CCKAR (Cholecystokinin receptor type A): listed by MetaLinksDB; metabolite binding; score 418
22. CCKBR (Gastrin/cholecystokinin type B receptor): listed by MetaLinksDB; metabolite binding; score 485
23. CCR1 (C-C chemokine receptor type 1): listed by MetaLinksDB; metabolite binding; score 286
24. CCR3 (C-C chemokine receptor type 3): listed by MetaLinksDB; metabolite binding; score 286
25. CCR4 (C-C chemokine receptor type 4): listed by MetaLinksDB; metabolite binding; score 286
26. CCR5 (C-C chemokine receptor type 5): listed by MetaLinksDB; metabolite binding; score 286
27. CCR9 (C-C chemokine receptor type 9): listed by MetaLinksDB; metabolite binding; score 286
28. CHRM1 (Muscarinic acetylcholine receptor M1): listed by MetaLinksDB; metabolite binding; score 958; metabolite inhibition
29. CHRM2 (Muscarinic acetylcholine receptor M2): listed by MetaLinksDB; metabolite binding; score 948; metabolite inhibition
30. CHRM3 (Muscarinic acetylcholine receptor M3): listed by MetaLinksDB; metabolite binding; score 948; metabolite inhibition
31. CHRM4 (Muscarinic acetylcholine receptor M4): listed by MetaLinksDB; metabolite binding; score 962; metabolite inhibition
32. CHRM5 (Muscarinic acetylcholine receptor M5): listed by MetaLinksDB; metabolite binding; score 959; metabolite inhibition
33. CNR1 (Cannabinoid receptor 1): listed by MetaLinksDB; metabolite binding; score 286
34. CNR2 (Cannabinoid receptor 2): listed by MetaLinksDB; metabolite binding; score 286
35. CXCR4 (C-X-C chemokine receptor type 4): listed by MetaLinksDB; metabolite binding; score 286
36. CXCR6 (C-X-C chemokine receptor type 6): listed by MetaLinksDB; metabolite binding; score 286
37. DRD2 (Dopamine receptor D2): listed by MetaLinksDB; metabolite binding; score 895; metabolite inhibition
38. DRD3 (Dopamine receptor D3): listed by MetaLinksDB; metabolite binding; score 614
39. DRD4 (Dopamine receptor D4): listed by MetaLinksDB; metabolite binding; score 412
40. DRD5 (Dopamine receptor D5): listed by MetaLinksDB; metabolite binding; score 371
41. EDNRA (Endothelin-1 receptor): listed by MetaLinksDB; metabolite binding; score 286
42. EDNRB (Endothelin receptor type B): listed by MetaLinksDB; metabolite binding; score 286
43. FFAR4 (Free fatty acid receptor 4): listed by MetaLinksDB; metabolite binding; score 286
44. GALR1 (Galanin receptor type 1): listed by MetaLinksDB; metabolite binding; score 286
45. GALR2 (Galanin receptor type 2): listed by MetaLinksDB; metabolite binding; score 286
46. GALR3 (Galanin receptor type 3): listed by MetaLinksDB; metabolite binding; score 286
47. GHSR (Growth hormone secretagogue receptor type 1): listed by MetaLinksDB; metabolite binding; score 286
48. GNRHR (Gonadotropin-releasing hormone receptor): listed by MetaLinksDB; metabolite binding; score 286
49. GPR119 (Glucose-dependent insulinotropic receptor): listed by MetaLinksDB; metabolite binding; score 286
50. GPR12 (G protein-coupled receptor 12): listed by MetaLinksDB; metabolite binding; score 286
51. GPR135 (G protein-coupled receptor 135): listed by MetaLinksDB; metabolite binding; score 286
52. GPR139 (Probable G protein-coupled receptor 139): listed by MetaLinksDB; metabolite binding; score 286
53. GPR142 (G protein-coupled receptor 142): listed by MetaLinksDB; metabolite binding; score 286
54. GPR148 (Probable G protein-coupled receptor 148): listed by MetaLinksDB; metabolite binding; score 286
55. GPR150 (Probable G protein-coupled receptor 150): listed by MetaLinksDB; metabolite binding; score 286
56. GPR151 (G protein-coupled receptor 151): listed by MetaLinksDB; metabolite binding; score 286
57. GPR173 (Probable G protein-coupled receptor 173): listed by MetaLinksDB; metabolite binding; score 286
58. GPR176 (G protein-coupled receptor 176): listed by MetaLinksDB; metabolite binding; score 286
59. GPR19 (Probable G protein-coupled receptor 19): listed by MetaLinksDB; metabolite binding; score 286
60. GPR22 (G protein-coupled receptor 22): listed by MetaLinksDB; metabolite binding; score 286
61. GPR26 (G protein-coupled receptor 26): listed by MetaLinksDB; metabolite binding; score 286
62. GPR27 (Probable G protein-coupled receptor 27): listed by MetaLinksDB; metabolite binding; score 286
63. GPR3 (G protein-coupled receptor 3): listed by MetaLinksDB; metabolite binding; score 286
64. GPR37 (Prosaposin receptor GPR37): listed by MetaLinksDB; metabolite binding; score 286
65. GPR37L1 (G protein-coupled receptor 37-like 1): listed by MetaLinksDB; metabolite binding; score 286
66. GPR39 (G protein-coupled receptor 39): listed by MetaLinksDB; metabolite binding; score 286
67. GPR45 (Probable G protein-coupled receptor 45): listed by MetaLinksDB; metabolite binding; score 286
68. GPR52 (G protein-coupled receptor 52): listed by MetaLinksDB; metabolite binding; score 286
69. GPR6 (G protein-coupled receptor 6): listed by MetaLinksDB; metabolite binding; score 286
70. GPR61 (G protein-coupled receptor 61): listed by MetaLinksDB; metabolite binding; score 286
71. GPR62 (G protein-coupled receptor 62): listed by MetaLinksDB; metabolite binding; score 286
72. GPR63 (Probable G protein-coupled receptor 63): listed by MetaLinksDB; metabolite binding; score 286
73. GPR65 (G protein-coupled receptor 65): listed by MetaLinksDB; metabolite binding; score 286
74. GPR78 (G protein-coupled receptor 78): listed by MetaLinksDB; metabolite binding; score 286
75. GPR83 (G protein-coupled receptor 83): listed by MetaLinksDB; metabolite binding; score 286
76. GPR84 (G protein-coupled receptor 84): listed by MetaLinksDB; metabolite binding; score 286
77. GPR85 (Probable G protein-coupled receptor 85): listed by MetaLinksDB; metabolite binding; score 286
78. GPR88 (G protein-coupled receptor 88): listed by MetaLinksDB; metabolite binding; score 286
79. GRPR (Gastrin-releasing peptide receptor): listed by MetaLinksDB; metabolite binding; score 286
80. HCRTR1 (Orexin/Hypocretin receptor type 1): listed by MetaLinksDB; metabolite binding; score 286
81. HCRTR2 (Orexin receptor type 2): listed by MetaLinksDB; metabolite binding; score 286
82. HRH1 (Histamine H1 receptor): listed by MetaLinksDB; metabolite binding; score 988; metabolite inhibition
83. HRH2 (Histamine H2 receptor): listed by MetaLinksDB; metabolite binding; score 371
84. HRH3 (Histamine H3 receptor): listed by MetaLinksDB; metabolite binding; score 286
85. HRH4 (Histamine H4 receptor): listed by MetaLinksDB; metabolite binding; score 286
86. HTR1A (5-hydroxytryptamine receptor 1A): listed by MetaLinksDB; metabolite binding; score 931; metabolite inhibition
87. HTR1B (5-hydroxytryptamine receptor 1B): listed by MetaLinksDB; metabolite binding; score 338
88. HTR1E (5-hydroxytryptamine receptor 1E): listed by MetaLinksDB; metabolite binding; score 286
89. HTR1F (5-hydroxytryptamine receptor 1F): listed by MetaLinksDB; metabolite binding; score 344
90. HTR2B (5-hydroxytryptamine receptor 2B): listed by MetaLinksDB; metabolite binding; score 653
91. HTR2C (5-hydroxytryptamine receptor 2C): listed by MetaLinksDB; metabolite binding; score 972; metabolite inhibition
92. HTR4 (5-hydroxytryptamine receptor 4): listed by MetaLinksDB; metabolite binding; score 354
93. HTR5A (5-hydroxytryptamine receptor 5A): listed by MetaLinksDB; metabolite binding; score 286
94. HTR6 (5-hydroxytryptamine receptor 6): listed by MetaLinksDB; metabolite binding; score 926
95. HTR7 (5-hydroxytryptamine receptor 7): listed by MetaLinksDB; metabolite binding; score 397
96. KISS1R (KiSS-1 receptor): listed by MetaLinksDB; metabolite binding; score 286
97. LPAR1 (Lysophosphatidic acid receptor 1): listed by MetaLinksDB; metabolite binding; score 286
98. LPAR2 (Lysophosphatidic acid receptor 2): listed by MetaLinksDB; metabolite binding; score 286
99. LPAR3 (Lysophosphatidic acid receptor 3): listed by MetaLinksDB; metabolite binding; score 286
100. LTB4R (Leukotriene B4 receptor 1): listed by MetaLinksDB; metabolite binding; score 286
101. LTB4R2 (Leukotriene B4 receptor 2): listed by MetaLinksDB; metabolite binding; score 286
102. MC1R (Melanocyte-stimulating hormone receptor): listed by MetaLinksDB; metabolite binding; score 286
103. MC2R (Adrenocorticotropic hormone receptor): listed by MetaLinksDB; metabolite binding; score 286
104. MC3R (Melanocortin receptor 3): listed by MetaLinksDB; metabolite binding; score 286
105. MC4R (Melanocortin receptor 4): listed by MetaLinksDB; metabolite binding; score 286
106. MC5R (Melanocortin receptor 5): listed by MetaLinksDB; metabolite binding; score 286
107. MCHR1 (Melanin-concentrating hormone receptor 1): listed by MetaLinksDB; metabolite binding; score 286
108. MCHR2 (Melanin-concentrating hormone receptor 2): listed by MetaLinksDB; metabolite binding; score 286
109. MLNR (Motilin receptor): listed by MetaLinksDB; metabolite binding; score 286
110. NMBR (Neuromedin-B receptor): listed by MetaLinksDB; metabolite binding; score 286
111. NMUR1 (Neuromedin-U receptor 1): listed by MetaLinksDB; metabolite binding; score 286
112. NMUR2 (Neuromedin-U receptor 2): listed by MetaLinksDB; metabolite binding; score 286
113. NPBWR2 (Neuropeptides B/W receptor type 2): listed by MetaLinksDB; metabolite binding; score 286
114. NPFFR1 (Neuropeptide FF receptor 1): listed by MetaLinksDB; metabolite binding; score 286
115. NPFFR2 (Neuropeptide FF receptor 2): listed by MetaLinksDB; metabolite binding; score 286
116. NPSR1 (Neuropeptide S receptor): listed by MetaLinksDB; metabolite binding; score 286
117. NPY1R (Neuropeptide Y receptor type 1): listed by MetaLinksDB; metabolite binding; score 286
118. NPY2R (Neuropeptide Y receptor type 2): listed by MetaLinksDB; metabolite binding; score 286
119. NPY4R (Neuropeptide Y receptor type 4): listed by MetaLinksDB; metabolite binding; score 286
120. NPY5R (Neuropeptide Y receptor type 5): listed by MetaLinksDB; metabolite binding; score 286
121. NTSR1 (Neurotensin receptor type 1): listed by MetaLinksDB; metabolite binding; score 286
122. NTSR2 (Neurotensin receptor type 2): listed by MetaLinksDB; metabolite binding; score 286
123. OPN1LW (Long-wave-sensitive opsin 1): listed by MetaLinksDB; metabolite binding; score 286
124. OPN1SW (Short-wave-sensitive opsin 1): listed by MetaLinksDB; metabolite binding; score 286
125. OPN3 (Opsin-3): listed by MetaLinksDB; metabolite binding; score 286
126. OPN4 (Melanopsin): listed by MetaLinksDB; metabolite binding; score 286
127. OPN5 (Opsin-5): listed by MetaLinksDB; metabolite binding; score 286
128. OPRD1 (Delta-type opioid receptor): listed by MetaLinksDB; metabolite binding; score 286
129. OPRK1 (Kappa-type opioid receptor): listed by MetaLinksDB; metabolite binding; score 286
130. OPRL1 (Nociceptin receptor): listed by MetaLinksDB; metabolite binding; score 286
131. OPRM1 (Mu-type opioid receptor): listed by MetaLinksDB; metabolite binding; score 286
132. OXTR (Oxytocin receptor): listed by MetaLinksDB; metabolite binding; score 286
133. PRLHR (Prolactin-releasing peptide receptor): listed by MetaLinksDB; metabolite binding; score 286
134. PROKR1 (Prokineticin receptor 1): listed by MetaLinksDB; metabolite binding; score 286
135. PROKR2 (Prokineticin receptor 2): listed by MetaLinksDB; metabolite binding; score 286
136. PTGDR (Prostaglandin D2 receptor): listed by MetaLinksDB; metabolite binding; score 286
137. PTGER1 (Prostaglandin E2 receptor EP1 subtype): listed by MetaLinksDB; metabolite binding; score 286
138. PTGER2 (Prostaglandin E2 receptor EP2 subtype): listed by MetaLinksDB; metabolite binding; score 286
139. PTGER3 (Prostaglandin E2 receptor EP3 subtype): listed by MetaLinksDB; metabolite binding; score 286
140. PTGER4 (Prostaglandin E2 receptor EP4 subtype): listed by MetaLinksDB; metabolite binding; score 286
141. PTGFR (Prostaglandin F2-alpha receptor): listed by MetaLinksDB; metabolite binding; score 286
142. PTGIR (Prostacyclin receptor): listed by MetaLinksDB; metabolite binding; score 286
143. QRFPR (Pyroglutamylated RF-amide peptide receptor): listed by MetaLinksDB; metabolite binding; score 286
144. RHO (Rhodopsin): listed by MetaLinksDB; metabolite binding; score 286
145. RXFP3 (Relaxin-3 receptor 1): listed by MetaLinksDB; metabolite binding; score 286
146. RXFP4 (Relaxin-3 receptor 2): listed by MetaLinksDB; metabolite binding; score 286
147. SLC6A2 (Sodium-dependent noradrenaline transporter): listed by MetaLinksDB; metabolite inhibition; score 992
148. SLC6A4 (Sodium-dependent serotonin transporter): listed by MetaLinksDB; metabolite inhibition; score 984
149. SSTR1 (Somatostatin receptor type 1): listed by MetaLinksDB; metabolite binding; score 286
150. SSTR2 (Somatostatin receptor type 2): listed by MetaLinksDB; metabolite binding; score 286
151. SSTR4 (Somatostatin receptor type 4): listed by MetaLinksDB; metabolite binding; score 286
152. SSTR5 (Somatostatin receptor type 5): listed by MetaLinksDB; metabolite binding; score 286
153. TAAR1 (Trace amine-associated receptor 1): listed by MetaLinksDB; metabolite binding; score 286
154. TAAR2 (Trace amine-associated receptor 2): listed by MetaLinksDB; metabolite binding; score 286
155. TAAR5 (Trace amine-associated receptor 5): listed by MetaLinksDB; metabolite binding; score 286
156. TAAR6 (Trace amine-associated receptor 6): listed by MetaLinksDB; metabolite binding; score 286
157. TAAR8 (Trace amine-associated receptor 8): listed by MetaLinksDB; metabolite binding; score 286
158. TBXA2R (Thromboxane A2 receptor): listed by MetaLinksDB; metabolite binding; score 286
159. TRHR (Thyrotropin-releasing hormone receptor): listed by MetaLinksDB; metabolite binding; score 286
160. UTS2R (Urotensin-2 receptor): listed by MetaLinksDB; metabolite binding; score 286